Reaction catalysed:
- O-acetyl-L-homoserine + methanethiol = L-methionine + acetate + H(+)
Rhea reactions: O-acetyl-L-homoserine + methanethiol = L-methionine + acetate + H(+) (RHEA:10048); O-acetyl-L-homoserine + hydrogen sulfide = L-homocysteine + acetate (RHEA:27822)
Cofactors recorded on its proteins: pyridoxal 5'-phosphate (6)
Pathways recorded on its proteins:
- Amino-acid biosynthesis; L-methionine biosynthesis via de novo pathway; L-homocysteine from O-acetyl-L-homoserine (6)
- Amino-acid biosynthesis; L-cysteine biosynthesis; L-cysteine from L-serine (1)

Swiss-Prot proteins (6 in 5 organisms):
- Aspergillus nidulans (strain FGSC A4 / ATCC 38163 / CBS 112.46 / NRRL 194 / M139) (Emericella nidulans): cysD (P50125)
- Corynebacterium glutamicum (strain ATCC 13032 / DSM 20300 / JCM 1318 / BCRC 11384 / CCUG 27702 / LMG 3730 / NBRC 12168 / NCIMB 10025 / NRRL B-2784 / 534): metY (Q79VI4)
- Kluyveromyces lactis (strain ATCC 8585 / CBS 2359 / DSM 70799 / NBRC 1267 / NRRL Y-1140 / WM37) (Yeast) (Candida sphaerica): MET17 (Q92441)
- Saccharomyces cerevisiae (strain ATCC 204508 / S288c) (Baker's yeast): MET17 (P06106), HSU1 (Q12198)
- Schizosaccharomyces pombe (strain 972 / ATCC 24843) (Fission yeast): met17 (O13326)

This is EC 2.5.1.49, O-acetylhomoserine aminocarboxypropyltransferase.
Other names: methionine synthase; O-acetylhomoserine (thiol)-lyase; O-acetylhomoserine sulfhydrolase; O-acetyl-L-homoserine acetate-lyase (adding methanethiol); O-acetyl-L-homoserine sulfhydrolase; OAH sulfhydrylase
Class: Transferases (EC 2.-.-.-) > Transferring alkyl or aryl groups, other than methyl groups (EC 2.5.-.-) > Transferring alkyl or aryl groups, other than methyl groups (EC 2.5.1.-)
Comments:
- Also reacts with other thiols and H2S, producing homocysteine or thioethers.
- The name methionine synthase is more commonly applied to EC 2.1.1.13.
- The enzyme from Saccharomyces cerevisiae also catalyzes the reaction of EC 2.5.1.47, but more slowly.
- Formerly EC 4.2.99.10.
